MNXR109290: R05044

Reaction: all-trans-3,4-didehydroretinal (MNXM738227) = Porphyropsin (MNXM7690)
Not balanced or not checked.
Compounds:
- all-trans-3,4-didehydroretinal (MNXM738227; chebi:28537), C20H26O, charge 0, SMILES CC1=C(/C=C/C(C)=C/C=C/C(C)=C/C=O)C(C)(C)CC=C1
- Porphyropsin (MNXM7690; chebi:8338), C20H26*, charge 0, SMILES [*]=C/C=C(C)/C=C\C=C(C)\C=C\C1=C(C)C=CCC1(C)C

The same reaction in each source database:
- KEGG R05044: all-trans-Dehydroretinal <=> Porphyropsin
- ModelSEED rxn03417 (R05044): Retinene 2 = Porphyropsin
